MP regulon
Arabidopsis thaliana, AGRIS AtRegNet

Regulator gene: AT1G19850, Transcriptional factor B3 family protein / auxin-responsive factor AUX/IAA-like protein

Targets (1):
- VND7 (AT1G71930), vascular related NAC-domain protein 7: direct, Taylor-Teeples et al. 2014, PMID 25533953
